Reaction: 2-Chloro-2,5-dihydro-5-oxofuran-2-acetate <-> Cl- + cis-4-Carboxymethylenebut-2-en-4-olide (SABIO-RK)